CST7
Organism: Homo sapiens
Identifier: O76096
Protein name: Cystatin-F

Regulation collected from pathway and interaction resources:
- Binding partners, no direction known: CTSB [HINT, HPRD, SPIKE; PMID 9632704, 9733783, 16189514]; CTSL [HPRD, SPIKE; PMID 9632704, 9733783, 16189514]

Intercellular roles and location: ecm, ecm regulator, extracellular, intracellular, secreted, secreted peptidase inhibitor, transmembrane